SBML model, repository biomodels-net/path2models: Adherens junction

Organism: Homo sapiens
Annotated as: KEGG hsa04520, GO:0005912

Model of “Adherens junction” in “Homo sapiens (human)”
Cell-cell adherens junctions (AJs), the most common type of intercellular adhesions, are important for maintaining tissue architecture and cell polarity and can limit cell movement and proliferation. At AJs, E-cadherin serves as an essential cell adhesion molecules (CAMs). The cytoplasmic tail binds beta-catenin, which in turn binds alpha-catenin. Alpha-catenin is associated with F-actin bundles directly and indirectly. The integrity of the cadherin-catenin complex is negatively regulated by phosphorylation of beta-catenin by receptor tyrosine kinases (RTKs) and cytoplasmic tyrosine kinases (Fer, Fyn, Yes, and Src), which leads to dissociation of the cadherin-catenin complex. Integrity of this complex is positively regulated by beta -catenin phosphorylation by casein kinase II, and dephosphorylation by protein tyrosine phosphatases. Changes in the phosphorylation state of beta-catenin affect cell-cell adhesion, cell migration and the level of signaling beta-catenin. Wnt signaling acts as a positive regulator of beta-catenin by inhibiting beta-catenin degradation, which stabilizes beta-catenin, and causes its accumulation. Cadherin may acts as a negative regulator of signaling beta-catenin as it binds beta-catenin at the cell surface and thereby sequesters it from the nucleus. Nectins also function as CAMs at AJs, but are more highly concentrated at AJs than E-cadherin. Nectins transduce signals through Cdc42 and Rac, which reorganize the actin cytoskeleton, regulate the formation of AJs, and strengthen cell-cell adhesion.
Original Entry
KGML comment: “Creation date: Mar 31, 2009 10:02:24 +0900 (JST)”
KGML version was: 0.71

Compartments: Adherens junction (size 1)

Species
- SMAD4: symbol qual_SMAD4; KEGG hsa:4089; GeneID 4089; OMIM:600993; Ensembl ENSG00000141646; UniProt Q13485 SMAD4; hgnc HGNC:6770. Original Kegg Entry Description for “SMAD4, DPC4, JIP, MADH4”: SMAD family member 4
- CDH1: symbol qual_CDH1; KEGG hsa:999; GeneID 999; OMIM:192090; Ensembl ENSG00000039068; UniProt P12830 CDH1; UniProt A8K1U7 CDH1; hgnc HGNC:1748. Original Kegg Entry Description for “CDH1, Arc-1, CD324, CDHE, ECAD, LCAM, UVO”: cadherin 1, type 1, E-cadherin (epithelial)
- CTNNA: symbol qual_CTNNA; KEGG hsa:1495; KEGG hsa:1496; KEGG hsa:29119; GeneID 1495; GeneID 1496; GeneID 29119; OMIM:116805; OMIM:114025. Original Kegg Entry Description for “CTNNA1, CAP102, FLJ36832, FLJ52416”: catenin (cadherin-associated protein), alpha 1, 102kDa Description for “CTNNA2, CAP-R, CAPR, CT114, CTNR, DKFZp686H02198”: catenin (cadherin-associated protein), alpha 2 Description for “CTNNA3, MGC26194, MGC75041, VR22”: catenin (cadherin-associated protein), alpha 3
- CTNND1: symbol qual_CTNND1; KEGG hsa:1500; GeneID 1500; OMIM:601045; Ensembl ENSG00000198561; UniProt O60716 CTNND1; hgnc HGNC:2515. Original Kegg Entry Description for “CTNND1, CAS, CTNND, KIAA0384, P120CAS, P120CTN, p120, p120(CAS), p120(CTN)”: catenin (cadherin-associated protein), delta 1
- TCF7: symbol qual_TCF7; KEGG hsa:51176; KEGG hsa:6932; KEGG hsa:6934; KEGG hsa:83439; GeneID 51176; GeneID 6932; GeneID 6934; GeneID 83439. Original Kegg Entry Description for “LEF1, DKFZp586H0919, FLJ46390, TCF10, TCF1ALPHA, TCF7L3”: lymphoid enhancer-binding factor 1 Description for “TCF7, FLJ36364, MGC47735, TCF-1”: transcription factor 7 (T-cell specific, HMG-box) Description for “TCF7L2, TCF-4, TCF4”: transcription factor 7-like 2 (T-cell specific, HMG-box) Description for “TCF7L1, TCF-3, TCF3”: transcription factor 7-like 1 (T-cell specific, HMG-box)
- NLK: symbol qual_NLK; KEGG hsa:51701; GeneID 51701; OMIM:609476; Ensembl ENSG00000087095; UniProt Q9UBE8 NLK; hgnc HGNC:29858; EC 2.7.11.24. Original Kegg Entry Description for “NLK, DKFZp761G1211, FLJ21033”: nemo-like kinase (EC:2.7.11.24)
- MAP3K7: symbol qual_MAP3K7; KEGG hsa:6885; GeneID 6885; OMIM:602614; Ensembl ENSG00000135341; UniProt O43318 MAP3K7; hgnc HGNC:6859; EC 2.7.11.25. Original Kegg Entry Description for “MAP3K7, MEKK7, TAK1, TGF1a”: mitogen-activated protein kinase kinase kinase 7 (EC:2.7.11.25)
- EP300: symbol qual_EP300; KEGG hsa:1387; KEGG hsa:2033; GeneID 1387; GeneID 2033; OMIM:600140; OMIM:602700; Ensembl ENSG00000005339; Ensembl ENSG00000100393. Original Kegg Entry Description for “CREBBP, CBP, KAT3A, RSTS”: CREB binding protein (EC:2.3.1.48) Description for “EP300, KAT3B, RSTS2, p300”: E1A binding protein p300
- SMAD: symbol qual_SMAD; KEGG hsa:4087; KEGG hsa:4088; GeneID 4087; GeneID 4088; OMIM:601366; OMIM:603109; Ensembl ENSG00000175387; Ensembl ENSG00000166949. Original Kegg Entry Description for “SMAD2, JV18, JV18-1, MADH2, MADR2, MGC22139, MGC34440, hMAD-2, hSMAD2”: SMAD family member 2 Description for “SMAD3, DKFZp586N0721, DKFZp686J10186, HSPC193, HsT17436, JV15-2, LDS1C, MADH3, MGC60396”: SMAD family member 3
- YES1: symbol qual_YES1; KEGG hsa:7525; GeneID 7525; OMIM:164880; Ensembl ENSG00000176105; UniProt P07947 YES1; hgnc HGNC:12841; EC 2.7.10.2. Original Kegg Entry Description for “YES1, HsT441, P61-YES, Yes, c-yes”: v-yes-1 Yamaguchi sarcoma viral oncogene homolog 1 (EC:2.7.10.2)
- FYN: symbol qual_FYN; KEGG hsa:2534; GeneID 2534; OMIM:137025; Ensembl ENSG00000010810; UniProt P06241 FYN; UniProt E1P556; hgnc HGNC:4037; EC 2.7.10.2. Original Kegg Entry Description for “FYN, MGC45350, SLK, SYN, p59-FYN”: FYN oncogene related to SRC, FGR, YES (EC:2.7.10.2)
- FER: symbol qual_FER; KEGG hsa:2241; GeneID 2241; OMIM:176942; Ensembl ENSG00000151422; UniProt P16591 FER; UniProt Q05DA5; hgnc HGNC:3655; EC 2.7.10.2. Original Kegg Entry Description for “FER, PPP1R74, TYK3”: fer (fps/fes related) tyrosine kinase (EC:2.7.10.2)
- SNAI1: symbol qual_SNAI1; KEGG hsa:6615; GeneID 6615; OMIM:604238; Ensembl ENSG00000124216; UniProt O95863 SNAI1; hgnc HGNC:11128. Original Kegg Entry Description for “SNAI1, SLUGH2, SNA, SNAH, SNAIL, SNAIL1, dJ710H13.1”: snail homolog 1 (Drosophila)
- SNAI2: symbol qual_SNAI2; KEGG hsa:6591; GeneID 6591; OMIM:602150; Ensembl ENSG00000019549; UniProt O43623 SNAI2; hgnc HGNC:11094. Original Kegg Entry Description for “SNAI2, MGC10182, SLUG, SLUGH1, SNAIL2, WS2D”: snail homolog 2 (Drosophila)
- MAPK: symbol qual_MAPK; KEGG hsa:5594; KEGG hsa:5595; GeneID 5594; GeneID 5595; OMIM:176948; OMIM:601795; Ensembl ENSG00000100030; Ensembl ENSG00000102882. Original Kegg Entry Description for “MAPK1, ERK, ERK2, ERT1, MAPK2, P42MAPK, PRKM1, PRKM2, p38, p40, p41, p41mapk”: mitogen-activated protein kinase 1 Description for “MAPK3, ERK-1, ERK1, ERT2, HS44KDAP, HUMKER1A, MGC20180, P44ERK1, P44MAPK, PRKM3, p44-ERK1, p44-MAPK”: mitogen-activated protein kinase 3
- TGFBR: symbol qual_TGFBR; KEGG hsa:7046; KEGG hsa:7048; GeneID 7046; GeneID 7048; OMIM:190181; OMIM:190182; Ensembl ENSG00000106799; Ensembl ENSG00000163513. Original Kegg Entry Description for “TGFBR1, AAT5, ACVRLK4, ALK-5, ALK5, LDS1A, LDS2A, MSSE, SKR4, TGFR-1”: transforming growth factor, beta receptor 1 (EC:2.7.11.30) Description for “TGFBR2, AAT3, FAA3, LDS1B, LDS2B, MFS2, RIIC, TAAD2, TGFR-2, TGFbeta-RII”: transforming growth factor, beta receptor II (70/80kDa)
- FGFR1: symbol qual_FGFR1; KEGG hsa:2260; GeneID 2260; OMIM:136350; Ensembl ENSG00000077782; UniProt P11362 FGFR1; hgnc HGNC:3688; EC 2.7.10.1. Original Kegg Entry Description for “FGFR1, BFGFR, CD331, CEK, FGFBR, FGFR-1, FLG, FLJ99988, FLT-2, FLT2, HBGFR, KAL2, N-SAM, OGD, bFGF-R-1”: fibroblast growth factor receptor 1
- EGFR: symbol qual_EGFR; KEGG hsa:1956; KEGG hsa:2064; GeneID 1956; GeneID 2064; OMIM:131550; OMIM:164870; Ensembl ENSG00000146648; Ensembl ENSG00000141736. Original Kegg Entry Description for “EGFR, ERBB, ERBB1, HER1, PIG61, mENA”: epidermal growth factor receptor Description for “ERBB2, CD340, HER-2, HER-2/neu, HER2, MLN_19, NEU, NGL, TKR1”: v-erb-b2 erythroblastic leukemia viral oncogene homolog 2, neuro/glioblastoma derived oncogene homolog (avian)
- MET: symbol qual_MET; KEGG hsa:4233; GeneID 4233; OMIM:164860; Ensembl ENSG00000105976; UniProt P08581 MET; UniProt A1L467 MET; hgnc HGNC:7029; EC 2.7.10.1. Original Kegg Entry Description for “MET, AUTS9, HGFR, RCCP2, c-Met”: met proto-oncogene (hepatocyte growth factor receptor) (EC:2.7.10.1)
- INSR: symbol qual_INSR; KEGG hsa:3643; GeneID 3643; OMIM:147670; Ensembl ENSG00000171105; UniProt P06213 INSR; hgnc HGNC:6091; EC 2.7.10.1. Original Kegg Entry Description for “INSR, CD220, HHF5”: insulin receptor (EC:2.7.10.1)
- IGF1R: symbol qual_IGF1R; KEGG hsa:3480; GeneID 3480; OMIM:147370; Ensembl ENSG00000140443; UniProt P08069 IGF1R; hgnc HGNC:5465; EC 2.7.10.1. Original Kegg Entry Description for “IGF1R, CD221, IGFIR, IGFR, JTK13, MGC142170, MGC142172, MGC18216”: insulin-like growth factor 1 receptor
- CSNK2: symbol qual_CSNK2; KEGG hsa:1457; KEGG hsa:1459; KEGG hsa:1460; GeneID 1457; GeneID 1459; GeneID 1460; OMIM:115440; OMIM:115442. Original Kegg Entry Description for “CSNK2A1, CK2A1, CKII”: casein kinase 2, alpha 1 polypeptide (EC:2.7.11.1) Description for “CSNK2A2, CK2A2, CSNK2A1, FLJ43934”: casein kinase 2, alpha prime polypeptide (EC:2.7.11.1) Description for “CSNK2B, CK2B, CK2N, CSK2B, G5A, MGC138222, MGC138224”: casein kinase 2, beta polypeptide (EC:2.7.11.1)
- PTPRJ: symbol qual_PTPRJ; KEGG hsa:5795; GeneID 5795; OMIM:600925; Ensembl ENSG00000149177; UniProt Q12913 PTPRJ; UniProt Q6P4H4 PTPRJ; UniProt Q9NPR5; hgnc HGNC:9673. Original Kegg Entry Description for “PTPRJ, CD148, DEP1, HPTPeta, R-PTP-ETA, SCC1”: protein tyrosine phosphatase, receptor type, J (EC:3.1.3.48)
- PTPN6: symbol qual_PTPN6; KEGG hsa:5777; GeneID 5777; OMIM:176883; Ensembl ENSG00000111679; UniProt P29350 PTPN6; UniProt Q53XS4; UniProt G3V0F8 PTPN6; UniProt Q9UK67 PTPN6. Original Kegg Entry Description for “PTPN6, HCP, HCPH, HPTP1C, PTP-1C, SH-PTP1, SHP-1, SHP-1L, SHP1”: protein tyrosine phosphatase, non-receptor type 6
- PTPN1: symbol qual_PTPN1; KEGG hsa:5770; GeneID 5770; OMIM:176885; Ensembl ENSG00000196396; UniProt P18031 PTPN1; UniProt A8K3M3; hgnc HGNC:9642; EC 3.1.3.48. Original Kegg Entry Description for “PTPN1, PTP1B”: protein tyrosine phosphatase, non-receptor type 1 (EC:3.1.3.48)
- PTPRF: symbol qual_PTPRF; KEGG hsa:5792; GeneID 5792; OMIM:179590; Ensembl ENSG00000142949; UniProt P10586 PTPRF; hgnc HGNC:9670; EC 3.1.3.48. Original Kegg Entry Description for “PTPRF, FLJ43335, FLJ45062, FLJ45567, LAR”: protein tyrosine phosphatase, receptor type, F (EC:3.1.3.48)
- PTPRB: symbol qual_PTPRB; KEGG hsa:5787; GeneID 5787; OMIM:176882; Ensembl ENSG00000127329; UniProt P23467 PTPRB; UniProt Q86VA4; UniProt B7ZKS8 PTPRB; UniProt F5H3G6 PTPRB. Original Kegg Entry Description for “PTPRB, DKFZp686E2262, DKFZp686H15164, FLJ44133, HPTP-BETA, HPTPB, MGC142023, MGC59935, PTPB, R-PTP-BETA, VEPTP”: protein tyrosine phosphatase, receptor type, B (EC:3.1.3.48)
- PTPRM: symbol qual_PTPRM; KEGG hsa:5797; GeneID 5797; OMIM:176888; Ensembl ENSG00000173482; UniProt P28827 PTPRM; UniProt A7MBN1 PTPRM; hgnc HGNC:9675; EC 3.1.3.48. Original Kegg Entry Description for “PTPRM, MGC166994, PTPRL1, R-PTP-MU, RPTPM, RPTPU, hR-PTPu”: protein tyrosine phosphatase, receptor type, M (EC:3.1.3.48)
- ACP1: symbol qual_ACP1; KEGG hsa:52; GeneID 52; OMIM:171500; Ensembl ENSG00000143727; UniProt P24666 ACP1; UniProt B5MCC7 ACP1; UniProt Q59EH3; hgnc HGNC:122. Original Kegg Entry Description for “ACP1, HAAP, MGC111030, MGC3499”: acid phosphatase 1, soluble (EC:3.1.3.2 3.1.3.48)
- RHOA: symbol qual_RHOA; KEGG hsa:387; GeneID 387; OMIM:165390; Ensembl ENSG00000067560; UniProt P61586 RHOA; UniProt Q9BVT0; hgnc HGNC:667. Original Kegg Entry Description for “RHOA, ARH12, ARHA, RHO12, RHOH12”: ras homolog gene family, member A
- WASF: symbol qual_WASF; KEGG hsa:10163; KEGG hsa:10810; KEGG hsa:8936; GeneID 10163; GeneID 10810; GeneID 8936; OMIM:605875; OMIM:605068. Original Kegg Entry Description for “WASF2, SCAR2, WASF4, WAVE2, dJ393P12.2”: WAS protein family, member 2 Description for “WASF3, Brush-1, KIAA0900, SCAR3, WAVE3”: WAS protein family, member 3 Description for “WASF1, FLJ31482, KIAA0269, SCAR1, WAVE, WAVE1”: WAS protein family, member 1
- BAIAP2: symbol qual_BAIAP2; KEGG hsa:10458; GeneID 10458; OMIM:605475; Ensembl ENSG00000175866; UniProt Q9UQB8 BAIAP2; hgnc HGNC:947. Original Kegg Entry Description for “BAIAP2, BAP2, FLAF3, IRSP53”: BAI1-associated protein 2
- WAS: symbol qual_WAS; KEGG hsa:7454; KEGG hsa:8976; GeneID 7454; GeneID 8976; OMIM:300392; OMIM:605056; Ensembl ENSG00000015285; Ensembl ENSG00000106299. Original Kegg Entry Description for “WAS, IMD2, SCNX, THC, THC1, WASP”: Wiskott-Aldrich syndrome (eczema-thrombocytopenia) Description for “WASL, DKFZp779G0847, MGC48327, N-WASP, NWASP”: Wiskott-Aldrich syndrome-like
- WASL: symbol qual_WASL; KEGG hsa:8976; GeneID 8976; OMIM:605056; Ensembl ENSG00000106299; UniProt O00401 WASL; hgnc HGNC:12735. Original Kegg Entry Description for “WASL, DKFZp779G0847, MGC48327, N-WASP, NWASP”: Wiskott-Aldrich syndrome-like
- RAC: symbol qual_RAC; KEGG hsa:5879; KEGG hsa:5880; KEGG hsa:5881; GeneID 5879; GeneID 5880; GeneID 5881; OMIM:602048; OMIM:602049. Original Kegg Entry Description for “RAC1, MGC111543, Rac-1, TC-25, p21-Rac1”: ras-related C3 botulinum toxin substrate 1 (rho family, small GTP binding protein Rac1) Description for “RAC2, EN-7, Gx, HSPC022”: ras-related C3 botulinum toxin substrate 2 (rho family, small GTP binding protein Rac2) Description for “RAC3”: ras-related C3 botulinum toxin substrate 3 (rho family, small GTP binding protein Rac3)
- CDC42: symbol qual_CDC42; KEGG hsa:998; GeneID 998; OMIM:116952; Ensembl ENSG00000070831; UniProt P60953 CDC42; hgnc HGNC:1736. Original Kegg Entry Description for “CDC42, CDC42Hs, G25K”: cell division cycle 42 (GTP binding protein, 25kDa)
- ACT: symbol qual_ACT; KEGG hsa:60; KEGG hsa:71; GeneID 60; GeneID 71; OMIM:102630; OMIM:102560; Ensembl ENSG00000075624; Ensembl ENSG00000184009. Original Kegg Entry Description for “ACTB, PS1TP5BP1”: actin, beta Description for “ACTG1, ACT, ACTG, DFNA20, DFNA26”: actin, gamma 1
- TJP1: symbol qual_TJP1; KEGG hsa:7082; GeneID 7082; OMIM:601009; Ensembl ENSG00000104067; UniProt Q07157 TJP1; UniProt Q6MZU1; hgnc HGNC:11827. Original Kegg Entry Description for “TJP1, DKFZp686M05161, MGC133289, ZO-1”: tight junction protein 1 (zona occludens 1)
- VCL: symbol qual_VCL; KEGG hsa:7414; GeneID 7414; OMIM:193065; Ensembl ENSG00000035403; UniProt P18206 VCL; UniProt B3KXA2; hgnc HGNC:12665. Original Kegg Entry Description for “VCL, CMD1W, CMH15, MVCL”: vinculin
- SORBS1: symbol qual_SORBS1; KEGG hsa:10580; GeneID 10580; OMIM:605264; Ensembl ENSG00000095637; UniProt Q9BX66 SORBS1; hgnc HGNC:14565. Original Kegg Entry Description for “SORBS1, CAP, DKFZp451C066, DKFZp586P1422, FLAF2, FLJ12406, KIAA1296, R85FL, SH3D5, SH3P12, SORB1”: sorbin and SH3 domain containing 1
- ACTN: symbol qual_ACTN; KEGG hsa:81; KEGG hsa:87; KEGG hsa:88; KEGG hsa:89; GeneID 81; GeneID 87; GeneID 88; GeneID 89. Original Kegg Entry Description for “ACTN4, ACTININ-4, DKFZp686K23158, FSGS, FSGS1”: actinin, alpha 4 Description for “ACTN1, FLJ40884, FLJ54432”: actinin, alpha 1 Description for “ACTN2, CMD1AA”: actinin, alpha 2 Description for “ACTN3, MGC117002, MGC117005”: actinin, alpha 3
- SSX2IP: symbol qual_SSX2IP; KEGG hsa:117178; GeneID 117178; OMIM:608690; Ensembl ENSG00000117155; UniProt Q9Y2D8 SSX2IP; UniProt B4DFE3 SSX2IP; UniProt B7ZB07; hgnc HGNC:16509. Original Kegg Entry Description for “SSX2IP, ADIP, FLJ10848, KIAA0923, MGC75026”: synovial sarcoma, X breakpoint 2 interacting protein
- LMO7: symbol qual_LMO7; KEGG hsa:4008; GeneID 4008; OMIM:604362; Ensembl ENSG00000136153; UniProt Q8WWI1 LMO7; UniProt E9PLH4 LMO7; hgnc HGNC:6646. Original Kegg Entry Description for “LMO7, FBX20, FBXO20, KIAA0858, LOMP”: LIM domain 7
- MLLT4: symbol qual_MLLT4; KEGG hsa:4301; GeneID 4301; OMIM:159559; Ensembl ENSG00000130396; UniProt P55196 AFDN; hgnc HGNC:7137. Original Kegg Entry Description for “MLLT4, AF6, FLJ34371, RP3-431P23.3”: myeloid/lymphoid or mixed-lineage leukemia (trithorax homolog, Drosophila); translocated to, 4
- CTNNB1: symbol qual_CTNNB1; KEGG hsa:1499; GeneID 1499; OMIM:116806; Ensembl ENSG00000168036; UniProt P35222 CTNNB1; hgnc HGNC:2514. Original Kegg Entry Description for “CTNNB1, CTNNB, DKFZp686D02253, FLJ25606, FLJ37923”: catenin (cadherin-associated protein), beta 1, 88kDa
- IQGAP1: symbol qual_IQGAP1; KEGG hsa:8826; GeneID 8826; OMIM:603379; Ensembl ENSG00000140575; UniProt P46940 IQGAP1; hgnc HGNC:6110. Original Kegg Entry Description for “IQGAP1, HUMORFA01, KIAA0051, SAR1, p195”: IQ motif containing GTPase activating protein 1
- CDC42: symbol qual_CDC42_1; KEGG hsa:5879; KEGG hsa:5880; KEGG hsa:5881; KEGG hsa:998; GeneID 5879; GeneID 5880; GeneID 5881; GeneID 998. Original Kegg Entry Description for “RAC1, MGC111543, Rac-1, TC-25, p21-Rac1”: ras-related C3 botulinum toxin substrate 1 (rho family, small GTP binding protein Rac1) Description for “RAC2, EN-7, Gx, HSPC022”: ras-related C3 botulinum toxin substrate 2 (rho family, small GTP binding protein Rac2) Description for “RAC3”: ras-related C3 botulinum toxin substrate 3 (rho family, small GTP binding protein Rac3) Description for “CDC42, CDC42Hs, G25K”: cell division cycle 42 (GTP binding protein, 25kDa)
- SRC: symbol qual_SRC; KEGG hsa:6714; GeneID 6714; OMIM:190090; Ensembl ENSG00000197122; UniProt P12931 SRC; hgnc HGNC:11283; EC 2.7.10.2. Original Kegg Entry Description for “SRC, ASV, SRC1, c-SRC, p60-Src”: v-src sarcoma (Schmidt-Ruppin A-2) viral oncogene homolog (avian)
- PVRL: symbol qual_PVRL; KEGG hsa:25945; KEGG hsa:5818; KEGG hsa:5819; KEGG hsa:81607; GeneID 25945; GeneID 5818; GeneID 5819; GeneID 81607. Original Kegg Entry Description for “PVRL3, CD113, CDW113, DKFZp566B0846, FLJ90624, NECTIN-3, PPR3, PRR3, PVRR3”: poliovirus receptor-related 3 Description for “PVRL1, CD111, CLPED1, ED4, HIgR, HVEC, MGC142031, MGC16207, OFC7, PRR, PRR1, PVRR, PVRR1, SK-12, nectin-1”: poliovirus receptor-related 1 (herpesvirus entry mediator C) Description for “PVRL2, CD112, HVEB, PRR2, PVRR2”: poliovirus receptor-related 2 (herpesvirus entry mediator B) Description for “PVRL4, DKFZp686K05193, EDSS1, LNIR, PRR4, nectin-4”: poliovirus receptor-related 4
- PARD3: symbol qual_PARD3; KEGG hsa:56288; GeneID 56288; OMIM:606745; Ensembl ENSG00000148498; UniProt Q8TEW0 PARD3; UniProt F5H5T0 PARD3; UniProt Q6IQ47 PARD3; hgnc HGNC:16051. Original Kegg Entry Description for “PARD3, ASIP, Baz, Bazooka, FLJ21015, PAR3, PAR3alpha, PARD3A, SE2-5L16, SE2-5LT1, SE2-5T2”: par-3 partitioning defective 3 homolog (C. elegans)
- FARP2: symbol qual_FARP2; KEGG hsa:9855; GeneID 9855; Ensembl ENSG00000006607; UniProt O94887 FARP2; hgnc HGNC:16460. Original Kegg Entry Description for “FARP2, FIR, FRG, KIAA0793, PLEKHC3”: FERM, RhoGEF and pleckstrin domain protein 2
- Tight junction: symbol qual_Tight_junction; KEGG hsa04530; GO:0005923. Original Kegg Entry Tight junction - Homo sapiens (human)
- Regulation of actin cytoskeleton: symbol qual_Regulation_of_actin_cytoskeleton; KEGG hsa04810; GO:0030036. Original Kegg Entry Regulation of actin cytoskeleton - Homo sapiens (human)
- Wnt signaling pathway: symbol qual_Wnt_signaling_pathway; KEGG hsa04310; GO:0016055. Original Kegg Entry Wnt signaling pathway - Homo sapiens (human)
- MAPK signaling pathway: symbol qual_MAPK_signaling_pathway; KEGG hsa04010. Original Kegg Entry MAPK signaling pathway - Homo sapiens (human)
- TGF-beta signaling pathway: symbol qual_TGFbeta_signaling_pathway; KEGG hsa04350; GO:0007179. Original Kegg Entry TGF-beta signaling pathway - Homo sapiens (human)
- Cytokine-cytokine receptor interaction: symbol qual_Cytokinecytokine_receptor_interaction; KEGG hsa04060. Original Kegg Entry Cytokine-cytokine receptor interaction - Homo sapiens (human)
- undefined: symbol qual_undefined; KEGG hsa:10163; KEGG hsa:10810; KEGG hsa:8936; KEGG hsa:10458. Original Kegg Entry This species is a group, consisting of 2 components: WASF BAIAP2

Logical rules
- CTNND1: 
   inputs: MET (inhibits)
- CTNND1: 
   inputs: EGFR (inhibits)
- CTNNB1: 
   inputs: IGF1R (inhibits)
- CTNNB1: 
   inputs: MET (inhibits)
- CTNNB1: 
   inputs: EGFR (inhibits)
- CTNNB1: 
   inputs: FER (inhibits)
- CTNNB1: 
   inputs: FYN (inhibits)
- CTNNB1: 
   inputs: SRC (inhibits)
- CTNND1: 
   inputs: FER (inhibits)
- CTNND1: 
   inputs: FYN (inhibits)
- CTNND1: 
   inputs: YES1 (inhibits)
- CTNNB1: 
   inputs: ACP1 (activates)
- CTNNB1: 
   inputs: PTPRM (activates)
- CTNNB1: 
   inputs: PTPRB (activates)
- CTNNB1: 
   inputs: PTPRF (activates)
- CTNND1: 
   inputs: PTPRM (activates)
- CTNNB1: 
   inputs: PTPN1 (activates)
- CTNND1: 
   inputs: PTPN6 (activates)
- CTNND1: 
   inputs: PTPRJ (activates)
- PVRL: 
   inputs: PVRL (regulates)
- PVRL: 
   inputs: MLLT4 (regulates)
- MLLT4: 
   inputs: LMO7 (regulates)
- MLLT4: 
   inputs: SSX2IP (regulates)
- MLLT4: 
   inputs: SORBS1 (regulates)
- LMO7: 
   inputs: ACTN (regulates)
- SSX2IP: 
   inputs: ACTN (regulates)
- SORBS1: 
   inputs: VCL (regulates)
- ACTN: 
   inputs: CTNNA (regulates)
- ACTN: 
   inputs: ACT (regulates)
- VCL: 
   inputs: CTNNA (regulates)
- VCL: 
   inputs: ACT (regulates)
- TJP1: 
   inputs: ACT (regulates)
- CDH1: 
   inputs: CDH1 (regulates)
- CTNNB1: 
   inputs: CDH1 (regulates)
- CTNNB1: 
   inputs: CTNNA (regulates)
- CTNNA: 
   inputs: ACT (regulates)
- FARP2: 
   inputs: SRC (activates)
- CTNNB1: 
   inputs: CSNK2 (activates)
- CDC42 (qual_CDC42): 
   inputs: FARP2 (activates)
- WASL: 
   inputs: CDC42 (qual_CDC42) (activates)
- WAS: 
   inputs: CDC42 (qual_CDC42) (activates)
- IQGAP1: 
   inputs: CDC42 (qual_CDC42) (activates)
- ACT: 
   inputs: MLLT4 (activates)
- ACT: 
   inputs: RHOA (activates)
- IQGAP1: 
   inputs: RAC (activates)
- undefined: 
   inputs: RAC (activates)
- CTNNB1: 
   inputs: TCF7 (regulates)
- CTNNB1: 
   inputs: CTNNB1 (activates)
- CTNNB1: 
   inputs: IQGAP1 (inhibits)
- CDH1: 
   inputs: CDH1 (regulates)
- CTNNB1: 
   inputs: CDH1 (regulates)
- CTNNB1: 
   inputs: CTNNA (regulates)
- ACT: 
   inputs: CTNNA (regulates)
- RHOA: 
   inputs: SRC (inhibits)
- ACTN: 
   inputs: CTNNA (regulates)
- VCL: 
   inputs: CTNNA (regulates)
- TJP1: 
   inputs: CTNNA (regulates)
- MLLT4: 
   inputs: CTNNA (regulates)
- ACTN: 
   inputs: ACT (regulates)
- VCL: 
   inputs: ACT (regulates)
- TJP1: 
   inputs: ACT (regulates)
- MLLT4: 
   inputs: ACT (regulates)
- PARD3: 
   inputs: PVRL (activates)
- RAC: 
   inputs: SRC (regulates)
- RAC: 
   inputs: CDC42 (qual_CDC42) (regulates)
- SRC: 
   inputs: PVRL (regulates)
- MAPK: 
   inputs: EGFR (regulates)
- SNAI2: 
   inputs: MAPK (regulates)
- SNAI1: 
   inputs: FGFR1 (regulates)
- SNAI1: 
   inputs: TGFBR (regulates)
- undefined: 
   inputs: TGFBR (regulates)
- NLK: 
   inputs: MAP3K7 (activates)
- ACT: 
   inputs: WASL (activates)
- ACT: 
   inputs: WAS (activates)
- ACT: 
   inputs: IQGAP1 (activates)
- CDC42 (qual_CDC42_1): 
   inputs: CTNND1 (activates)
- IQGAP1: 
   inputs: CDC42 (qual_CDC42_1) (inhibits)
- FYN: 
   inputs: YES1 (activates)
- ACT: 
   inputs: undefined (activates)
- FER: 
   inputs: YES1 (activates)